# LATS2 (large tumor suppressor kinase 2)

Organism: Homo sapiens
Source: iPTMnet

Substrates (phosphorylation sites) (7):
- CDKN1A (cyclin dependent kinase inhibitor 1A): S146 (neXtProt); PMID 23886938
- INCENP (inner centromere protein): S894 (RLIMS-P); PMID 27512725
- LATS2 (large tumor suppressor kinase 2): S835 (neXtProt); PMID 10871863, 23886938
- SNAI1 (snail family transcriptional repressor 1): T203 (neXtProt); T203 (SIGNOR); T203 (UniProt); PMID 21952048
- WWTR1 (WW domain containing transcription regulator 1): S89 (neXtProt); S89 (SIGNOR); S311 (UniProt); S89 (UniProt); PMID 18227151, 21808241, 22658639
- YAP1 (Yes1 associated transcriptional regulator): S127 (neXtProt); S127 (SIGNOR); S397 (SIGNOR); S109 (UniProt); S127 (UniProt); S164 (UniProt); S397 (UniProt); S61 (UniProt); PMID 18369314, 21233212, 21832154, 22658639, 22863277, 20048001, 17974916
- YWHAG (tyrosine 3-monooxygenase/tryptophan 5-monooxygenase activation protein gamma): S59 (SIGNOR); PMID 21118956, 25086053
